Ttyh3 (MGI:MGI:1925589)
GO-CAM causal activity model. Organism: Mus musculus.

Annotated activities:
- Ttyh3 has chloride channel activity [sequence orthology: GO_REF:0000008]
Other statements:
- Ttyh3 (located in membrane) [sequence orthology: GO_REF:0000008]